Organism: Homo sapiens
Location: Cell membrane; Multi-pass membrane protein; Multi-pass membrane protein; Cell junction; synapse; postsynaptic cell membrane
General function: Involved in ion transport
Specific function: GABA, the major inhibitory neurotransmitter in the vertebrate brain, mediates neuronal inhibition by binding to the GABA/benzodiazepine receptor and opening an integral chloride channel. In the uterus, the function of the receptor appears to be related to tissue contractility. The binding of this pI subunit with other GABA(A) receptor subunits alters the sensitivity of recombinant receptors to modulatory agents such as pregnanolone
Domains: Neur_chan_LBD (PF02931), Neur_chan_memb (PF02932)

Associated metabolites
Chloride ion; gamma-Aminobutyric acid; Lorazepam (PMID 20138190, 11752090, 18384456); Temazepam (PMID 18384456, 20138190); Clobazam (PMID 11752090, 18384456); Alpha-hydroxyalprazolam (PMID 18384456); Chlordiazepoxide (PMID 11752090, 18384456); Adinazolam (PMID 6320036, 6148400); Clorazepate (PMID 11752090, 18384456); Midazolam (PMID 11752090, 18384456); Flurazepam (PMID 11752090, 18384456); Halazepam (PMID 6738302, 2867566); Oxazepam (PMID 11752090, 18384456); Triazolam (PMID 11752090, 18384456); Clonazepam (PMID 11752090, 18384456); Estazolam (PMID 639854, 2889803); Bromazepam (PMID 18384456); Clotiazepam (PMID 18855614); Fludiazepam (PMID 2857046); Prazepam (PMID 7773620); Quazepam (PMID 3017690, 2892106); Cinolazepam (PMID 7849137); Nitrazepam (PMID 11752090, 18384456); Ethanol (PMID 17591544, 12921221); Benzodiazepine

Gene Ontology
Component: integral to membrane; postsynaptic membrane; cell part; intrinsic to membrane; membrane part; membrane
Function: transmembrane transporter activity; molecular transducer activity; gaba-a receptor activity; gaba receptor activity; extracellular ligand-gated ion channel activity; ligand-gated ion channel activity; ion channel activity; ion transmembrane transporter activity; substrate-specific transmembrane transporter activity; receptor activity; signal transducer activity; transporter activity; transmembrane receptor activity
Process: ion transport; transport; establishment of localization

References
PMID 14702039, PMID 15489334, PMID 16959974, PMID 9182563

Protein: Gamma-aminobutyric acid receptor subunit pi (gene GABRP, UniProt O00591, HMDBP08211, locus 5q33-q34); also called GABA(A) receptor subunit pi